# LINC00477
Organism: Homo sapiens
Identifier: Q96M19
Protein name: Putative transmembrane protein encoded by LINC00477

Regulation collected from pathway and interaction resources:
1. E2F4 (Transcription factor E2F4) regulates transcription of LINC00477 [HTRIdb; PMID 17531812]
2. FOXP3 (Forkhead box protein P3) regulates transcription of LINC00477 [HTRIdb; PMID 20554955]

Intercellular roles and location: transmembrane